Schematic representation of the extraction and analysis protocol
A Fairy Chemical, Imidazole-4-carboxamide, is Produced on a Novel Purine Metabolic Pathway in Rice. Hirohide Takemura, et al. Sci Rep. 2019;9:9899. PMC6616479, F2

Schematic representation of the extraction and analysis protocol. The compounds were analyzed in LC-MS/MS which shown in blue letters. Each phase was represented in red hexagonal boxes.
